RABGEF1: pathway-derived functional interactions
Reactome functional interaction network. Organism: Homo sapiens.

- RABGEF1 acts on [catalysis, same complex] RAB5A.
- RABGEF1 acts on [catalysis] CHM, CHML, GDI1, GDI2.
- RABGEF1 is functionally linked, without direction, to [same complex, shared input] TBC1D3.
- RABGEF1 is functionally linked, without direction, to [same complex] GGA1, GGA2, GGA3, RAB5B, RAB5C, RABEP1.